Transcription factor: Lyl1 (lymphoblastomic leukemia 1)
Species: Mus musculus
Database: TRRUST v2
Content: regulatory links found by sentence-based text mining and checked by hand

Activated targets (1):
- Erg (ETS transcription factor): PMID 21536859
